# PACS1
Type: protein
Organism: Homo sapiens
Identifier: Q6VY07
Protein name: Phosphofurin acidic cluster sorting protein 1

Curated causal relations that act on it:
1. CSNK2A1 (Casein kinase II subunit alpha) up-regulates the activity of PACS1 by phosphorylation at Ser278 (SPDIDNYsEEEEESF).
  Evidence (PMID 14633983; Mus musculus, A7 cell): Phosphorylation of Ser278 by CK2 or a Ser278-->Asp mutation increased the interaction between PACS-1 and cargo, whereas a Ser278-->Ala substitution decreased this interaction. Moreover, the Ser278-->Ala mutation yields a dominant-negative PACS-1 molecule that selectively blocks retrieval of PACS-1-regulated cargo molecules to the TGN.